Regulon: BPSL1086 regulon
Species: Burkholderia xenovorans LB400
Database: RegPrecise 3
Biological process: Metabolite transport
Regulator family: GntR/MocR
Regulator locus tag: Bxe_A3330
Regulog: BPSL1086 - Burkholderia
Regulator type: Transcription factor
Size: 5 genes in 2 operons
Method: comparative genomics reconstruction; positions are relative to the first gene's start codon

Regulated operons:
Operon BMA1950-aspB-COG251 (TdcF)-COG384 (PhzF)
  Site: CAACTGTACCG-(13)-CGATTGTATCG-(0)-TTACTGTGCAG-(8)-CGCTACATTTG at -267 (score 17.9)
  BMA1950 (Bxe_A3331): Riboflavin-specific deaminase
  aspB (Bxe_A3332): Aspartate aminotransferase (AspB-4) (EC 2.6.1.1)
  COG251 (TdcF) (Bxe_A3333): Endoribonuclease, L-PSP family
  COG384 (PhzF) (Bxe_A3334): Phenazine biosynthesis protein PhzF like
Operon PF01810
  Site: CCCCCGTACCG-(13)-AAACCGTACAG-(0)-GTACTGTACCG-(8)-CGCTAGAATGC at -99 (score 17.3)
  PF01810 (Bxe_B0672): Transporter, LysE family
